LRRC8B: pathway-derived functional interactions
Reactome functional interaction network. Organism: Homo sapiens.

LRRC8B is functionally linked, without direction, to [same complex] LRRC8A.